Pathway: selenocysteinyl-tRNA(Sec) biosynthesis
Organism: Pelobacter propionicus (strain DSM 2379 / NBRC 103807 / OttBd1)

Class: Aminoacyl-tRNA biosynthesis

Sub-pathway: L-seryl-tRNA(Sec) from L-serine and tRNA(Sec)
Step 1 of 1: Serine--tRNA ligase, gene serS (Ppro_0616), UniProt A1ALM7, EC 6.1.1.11
  tRNA(Ser) + L-serine + ATP = L-seryl-tRNA(Ser) + AMP + diphosphate + H(+) [RHEA:12292]
  tRNA(Sec) + L-serine + ATP = L-seryl-tRNA(Sec) + AMP + diphosphate + H(+) [RHEA:42580]
  Location: Cytoplasm
  Evidence for the pathway: by sequence model
